Causal activity model. Organism: Drosophila melanogaster.

1. CCA tRNA nucleotidyltransferase activity, enabled by CG2100 [sequence similarity: GO_REF:0000024]
   input: tRNA [GO_REF:0000024]
   occurs in: mitochondrial matrix [GO_REF:0000024]
   part of: mitochondrial tRNA 3'-end processing [GO_REF:0000024]
   is constitutively upstream of step 21 (CG31381 tRNA dimethylallyltransferase activity); step 18 (CG31381 tRNA dimethylallyltransferase activity); step 15 (CG31381 tRNA dimethylallyltransferase activity); step 13 (CG32281 tRNA (guanine(37)-N1)-methyltransferase activity); step 11 (Tcs4 tRNA N(6)-L-threonylcarbamoyladenine synthase activity); step 9 (Tcs4 tRNA N(6)-L-threonylcarbamoyladenine synthase activity); step 8 (Tcs4 tRNA N(6)-L-threonylcarbamoyladenine synthase activity); step 6 (Tcs4 tRNA N(6)-L-threonylcarbamoyladenine synthase activity); step 4 (Tcs4 tRNA N(6)-L-threonylcarbamoyladenine synthase activity); step 2 (CG31381 tRNA dimethylallyltransferase activity)
2. tRNA dimethylallyltransferase activity, enabled by CG31381 [sequence similarity: GO_REF:0000024]
   occurs in: mitochondrion [GO_REF:0000024]
   part of: mitochondrial tRNA modification [GO_REF:0000024]
   is constitutively upstream of step 3 (CysRS-m cysteine-tRNA ligase activity)
3. cysteine-tRNA ligase activity, enabled by CysRS-m [biological aspect of ancestor: GO_REF:0000033]
   mt:tRNA:Cys-GCA + L-cysteine zwitterion (located in mitochondrial matrix) => Cys-tRNA(Cys)
   occurs in: mitochondrial matrix
   part of: tRNA aminoacylation for protein translation [GO_REF:0000033]
4. tRNA N(6)-L-threonylcarbamoyladenine synthase activity, enabled by Tcs4 [sequence similarity: PMID 25629598]
   input: mt:tRNA:Asn-GTT
   occurs in: mitochondrial matrix [PMID 25629598]
   part of: mitochondrial tRNA threonylcarbamoyladenosine modification [PMID 25629598]
   is constitutively upstream of step 5 (AsnRS-m asparagine-tRNA ligase activity)
5. asparagine-tRNA ligase activity, enabled by AsnRS-m [biological aspect of ancestor: GO_REF:0000033]
   mt:tRNA:Asn-GTT + L-asparagine zwitterion (located in mitochondrial matrix) => Asn-tRNA(Asn)
   occurs in: mitochondrial matrix
   part of: amino acid activation [GO_REF:0000033]
6. tRNA N(6)-L-threonylcarbamoyladenine synthase activity, enabled by Tcs4 [sequence similarity: PMID 25629598]
   input: mt:tRNA:Ile-GAT
   occurs in: mitochondrial matrix [PMID 25629598]
   part of: mitochondrial tRNA threonylcarbamoyladenosine modification [PMID 25629598]
   is constitutively upstream of step 7 (IleRS-m isoleucine-tRNA ligase activity)
7. isoleucine-tRNA ligase activity, enabled by IleRS-m [biological aspect of ancestor: GO_REF:0000033]
   mt:tRNA:Ile-GAT + L-isoleucine zwitterion (located in mitochondrial matrix) => Ile-tRNA(Ile)
   occurs in: mitochondrial matrix
   part of: amino acid activation [GO_REF:0000033]
8. tRNA N(6)-L-threonylcarbamoyladenine synthase activity, enabled by Tcs4 [sequence similarity: PMID 25629598]
   input: mt:tRNA:Ser-GCT
   occurs in: mitochondrial matrix [PMID 25629598]
   part of: mitochondrial tRNA threonylcarbamoyladenosine modification [PMID 25629598]
   is constitutively upstream of step 24 (SerRS-m serine-tRNA ligase activity) [sequence similarity: PMID 25629598]
9. tRNA N(6)-L-threonylcarbamoyladenine synthase activity, enabled by Tcs4 [sequence similarity: PMID 25629598]
   input: mt:tRNA:Lys-CTT
   occurs in: mitochondrial matrix [PMID 25629598]
   part of: mitochondrial tRNA threonylcarbamoyladenosine modification [PMID 25629598]
   is constitutively upstream of step 10 (LysRS lysine-tRNA ligase activity)
10. lysine-tRNA ligase activity, enabled by LysRS [biological aspect of ancestor: GO_REF:0000033]
   mt:tRNA:Lys-CTT + L-lysinium(1+) (located in mitochondrial matrix) => Lys-tRNA(Lys)
   occurs in: mitochondrial matrix
   part of: tRNA aminoacylation for protein translation [GO_REF:0000033]
11. tRNA N(6)-L-threonylcarbamoyladenine synthase activity, enabled by Tcs4 [sequence similarity: PMID 25629598]
   input: mt:tRNA:Thr-TGT
   occurs in: mitochondrial matrix [PMID 25629598]
   part of: mitochondrial tRNA threonylcarbamoyladenosine modification [PMID 25629598]
   is constitutively upstream of step 12 (ThrRS threonine-tRNA ligase activity)
12. threonine-tRNA ligase activity, enabled by ThrRS [biological aspect of ancestor: GO_REF:0000033]
   mt:tRNA:Thr-TGT + L-threonine zwitterion (located in mitochondrial matrix) => Thr-tRNA(Thr)
   occurs in: mitochondrial matrix
   part of: tRNA aminoacylation for protein translation [GO_REF:0000033]
13. tRNA (guanine(37)-N1)-methyltransferase activity, enabled by CG32281 [evidence: GO_REF:0000002]
   input: mt:tRNA:Pro-TGG
   occurs in: mitochondrial matrix [GO_REF:0000024]
   part of: mitochondrial tRNA methylation [GO_REF:0000024]
   is constitutively upstream of step 14 (ProRS-m proline-tRNA ligase activity)
14. proline-tRNA ligase activity, enabled by ProRS-m [biological aspect of ancestor: GO_REF:0000033]
   mt:tRNA:Pro-TGG + L-proline zwitterion (located in mitochondrial matrix) => Pro-tRNA(Pro)
   occurs in: mitochondrial matrix
   part of: tRNA aminoacylation for protein translation [GO_REF:0000033]
15. tRNA dimethylallyltransferase activity, enabled by CG31381 [sequence similarity: GO_REF:0000024]
   input: mt:tRNA:Tyr-GTA
   occurs in: mitochondrion [GO_REF:0000024]
   part of: mitochondrial tRNA modification [GO_REF:0000024]
   provides input for step 16 (CG6345 tRNA-2-methylthio-N(6)-dimethylallyladenosine(37) synthase activity) [sequence similarity: GO_REF:0000024]
16. tRNA-2-methylthio-N(6)-dimethylallyladenosine(37) synthase activity, enabled by CG6345 [sequence similarity: GO_REF:0000024]
   occurs in: mitochondrial matrix [GO_REF:0000024]
   part of: mitochondrial tRNA modification [GO_REF:0000033]
   is constitutively upstream of step 17 (TyrRS-m tyrosine-tRNA ligase activity)
17. tyrosine-tRNA ligase activity, enabled by TyrRS-m [biological aspect of ancestor: GO_REF:0000033]
   mt:tRNA:Tyr-GTA + L-tyrosine zwitterion (located in mitochondrial matrix) => tRNA(Tyr)
   occurs in: mitochondrial matrix
   part of: tRNA aminoacylation for protein translation [GO_REF:0000002]
18. tRNA dimethylallyltransferase activity, enabled by CG31381 [sequence similarity: GO_REF:0000024]
   input: mt:tRNA:Trp-TCA
   occurs in: mitochondrion [GO_REF:0000024]
   part of: mitochondrial tRNA modification [GO_REF:0000024]
   provides input for step 19 (CG6345 tRNA-2-methylthio-N(6)-dimethylallyladenosine(37) synthase activity) [sequence similarity: GO_REF:0000024]
19. tRNA-2-methylthio-N(6)-dimethylallyladenosine(37) synthase activity, enabled by CG6345 [sequence similarity: GO_REF:0000024]
   occurs in: mitochondrial matrix [GO_REF:0000024]
   part of: mitochondrial tRNA modification [GO_REF:0000033]
   is constitutively upstream of step 20 (TrpRS-m tryptophan-tRNA ligase activity)
20. tryptophan-tRNA ligase activity, enabled by TrpRS-m [biological aspect of ancestor: GO_REF:0000033]
   mt:tRNA:Trp-TCA + L-tryptophan zwitterion (located in mitochondrial matrix) => Trp-tRNA(Trp)
   occurs in: mitochondrial matrix [GO_REF:0000033]
   part of: amino acid activation [GO_REF:0000033]
21. tRNA dimethylallyltransferase activity, enabled by CG31381 [sequence similarity: GO_REF:0000024]
   input: mt:tRNA:Ser-TGA
   occurs in: mitochondrion [GO_REF:0000024]
   part of: mitochondrial tRNA modification [GO_REF:0000024]
   provides input for step 22 (CG6345 tRNA-2-methylthio-N(6)-dimethylallyladenosine(37) synthase activity) [sequence similarity: GO_REF:0000024]
22. tRNA-2-methylthio-N(6)-dimethylallyladenosine(37) synthase activity, enabled by CG6345 [sequence similarity: GO_REF:0000024]
   occurs in: mitochondrial matrix [GO_REF:0000024]
   part of: mitochondrial tRNA modification [GO_REF:0000033]
23. tRNA ligase activator activity, enabled by Slimp (part of serine-tRNA ligase complex) [direct assay: PMID 30943413]
   input: SerRS-m [PMID 30943413]
   occurs in: mitochondrial matrix [PMID 30943413]
   part of: tRNA aminoacylation for mitochondrial protein translation [PMID 30943413]
   directly positively regulates (+) step 24 (SerRS-m serine-tRNA ligase activity) [direct assay: PMID 30943413]
24. serine-tRNA ligase activity, enabled by SerRS-m (part of serine-tRNA ligase complex) [direct assay: PMID 30943413]
   input: L-serine zwitterion (located in mitochondrial matrix) [PMID 30943413]
   occurs in: mitochondrial matrix
   part of: tRNA aminoacylation for mitochondrial protein translation [PMID 23677612]

Gene products: AsnRS-m, CG2100, CG31381, CG32281, CG6345, CysRS-m, IleRS-m, LysRS, ProRS-m, SerRS-m, Slimp, Tcs4, ThrRS, TrpRS-m, TyrRS-m, mt:tRNA:Asn-GTT, mt:tRNA:Cys-GCA, mt:tRNA:Ile-GAT, mt:tRNA:Lys-CTT, mt:tRNA:Pro-TGG, mt:tRNA:Ser-GCT, mt:tRNA:Ser-TGA, mt:tRNA:Thr-TGT, mt:tRNA:Trp-TCA, mt:tRNA:Tyr-GTA

Model: mitochondrial tRNA modifications position 37 (Dmel)